A KEGG reference pathway (all organisms) (part 1 of 2)

[Reaction sequence 1]
1. Geranylgeranyl diphosphate => Prephytoene diphosphate. Reaction R02065: 2 Geranylgeranyl diphosphate <=> Diphosphate + Prephytoene diphosphate [EC 2.5.1.148, 2.5.1.32]. Catalysed by 15-cis-phytoene synthase (crtB, K02291); 15-cis-phytoene synthase / lycopene beta-cyclase (AL2, K17841). Genes: Arabidopsis PSY.
2. Prephytoene diphosphate => 15-cis-Phytoene. Reaction R04218: Prephytoene diphosphate <=> Diphosphate + 15-cis-Phytoene [EC 2.5.1.32]. Catalysed by 15-cis-phytoene synthase (crtB, K02291); 15-cis-phytoene synthase / lycopene beta-cyclase (AL2, K17841). Genes: Arabidopsis PSY.
3. 15-cis-Phytoene => 15,9'-dicis-Phytofluene. Reaction R09653: 15-cis-Phytoene + Plastoquinone <=> 15,9'-dicis-Phytofluene + Plastoquinol [EC 1.3.5.5]. Catalysed by 15-cis-phytoene desaturase (PDS, crtP, K02293). Genes: Arabidopsis PDS3.
4. 15,9'-dicis-Phytofluene => 9,15,9'-tricis-zeta-Carotene. Reaction R09654: 15,9'-dicis-Phytofluene + Plastoquinone <=> 9,15,9'-tricis-zeta-Carotene + Plastoquinol [EC 1.3.5.5]. Catalysed by 15-cis-phytoene desaturase (PDS, crtP, K02293). Genes: Arabidopsis PDS3.
5. Reaction R09655: 9,15,9'-tricis-zeta-Carotene <=> 9,9'-dicis-zeta-Carotene [EC 5.2.1.12]. Catalysed by zeta-carotene isomerase (Z-ISO, K15744). Genes: Arabidopsis Z-ISO.
6. 9,9'-dicis-zeta-Carotene => 7,9,9'-tricis-Neurosporene. Reaction R09656: 9,9'-dicis-zeta-Carotene + Quinone <=> 7,9,9'-tricis-Neurosporene + Hydroquinone [EC 1.3.5.6]. Catalysed by zeta-carotene desaturase (ZDS, crtQ, K00514). Genes: Arabidopsis ZDS.
7. 7,9,9'-tricis-Neurosporene => 7,9,7',9'-tetracis-Lycopene. Reaction R09658: 7,9,9'-tricis-Neurosporene + Quinone <=> 7,9,7',9'-tetracis-Lycopene + Hydroquinone [EC 1.3.5.6]. Catalysed by zeta-carotene desaturase (ZDS, crtQ, K00514). Genes: Arabidopsis ZDS.
8. Reaction R07512: 7,9,7',9'-tetracis-Lycopene <=> Lycopene [EC 5.2.1.13]. Catalysed by prolycopene isomerase (crtISO, crtH, K09835). Genes: Arabidopsis CRTISO.
9. From the product of step 2: 15-cis-Phytoene => all-trans-Phytofluene. Reaction R09692: 15-cis-Phytoene + Acceptor <=> all-trans-Phytofluene + Reduced acceptor [EC 1.3.99.28, 1.3.99.29, 1.3.99.30, 1.3.99.31]. Catalysed by phytoene desaturase (crtI, K10027); phytoene desaturase (3,4-didehydrolycopene-forming) (AL1, K15745).
10. all-trans-Phytofluene => all-trans-zeta-Carotene. Reaction R04787: all-trans-Phytofluene + Acceptor <=> all-trans-zeta-Carotene + Reduced acceptor [EC 1.3.5.5, 1.3.99.28, 1.3.99.29, 1.3.99.30, 1.3.99.31]. Catalysed by 15-cis-phytoene desaturase (PDS, crtP, K02293); phytoene desaturase (crtI, K10027); phytoene desaturase (3,4-didehydrolycopene-forming) (AL1, K15745). Genes: Arabidopsis PDS3.
11. all-trans-zeta-Carotene => all-trans-Neurosporene. Reaction R04798: all-trans-zeta-Carotene + Reduced acceptor + Oxygen <=> all-trans-Neurosporene + 2 H2O + Acceptor [EC 1.3.5.6, 1.3.99.26, 1.3.99.28, 1.3.99.30, 1.3.99.31]. Catalysed by zeta-carotene desaturase (ZDS, crtQ, K00514); phytoene desaturase (crtI, K10027); phytoene desaturase (3,4-didehydrolycopene-forming) (AL1, K15745). Genes: Arabidopsis ZDS.
12. all-trans-Neurosporene => Lycopene. Reaction R04800: all-trans-Neurosporene + Reduced acceptor + Oxygen <=> Lycopene + Acceptor + 2 H2O [EC 1.3.5.6, 1.3.99.26, 1.3.99.30, 1.3.99.31]. Catalysed by zeta-carotene desaturase (ZDS, crtQ, K00514); phytoene desaturase (crtI, K10027); phytoene desaturase (3,4-didehydrolycopene-forming) (AL1, K15745). Genes: Arabidopsis ZDS.

[Reaction sequence 2]
1. Lycopene => Dihydroisopentenyldehydrorhodopin. Reaction R12285: Dimethylallyl diphosphate + Lycopene + H2O <=> Dihydroisopentenyldehydrorhodopin + Diphosphate [EC 2.5.1.150]. Catalysed by lycopene elongase/hydratase (dihydrobisanhydrobacterioruberin-forming) (lyeJ, K20616).
2. Dihydroisopentenyldehydrorhodopin => Isopentenyldehydrorhodopin. Reaction R12708: Dihydroisopentenyldehydrorhodopin + Acceptor <=> Isopentenyldehydrorhodopin + Reduced acceptor [EC 1.3.99.37]. Catalysed by 1-hydroxy-2-isopentenylcarotenoid 3,4-desaturase (crtD, K20611).
3. Isopentenyldehydrorhodopin => Dihydrobisanhydrobacterioruberin. Reaction R12286: Dimethylallyl diphosphate + Isopentenyldehydrorhodopin + H2O <=> Dihydrobisanhydrobacterioruberin + Diphosphate [EC 2.5.1.150]. Catalysed by lycopene elongase/hydratase (dihydrobisanhydrobacterioruberin-forming) (lyeJ, K20616).
4. Dihydrobisanhydrobacterioruberin => Bisanhydrobacterioruberin. Reaction R12709: Dihydrobisanhydrobacterioruberin + Acceptor <=> Bisanhydrobacterioruberin + Reduced acceptor [EC 1.3.99.37]. Catalysed by 1-hydroxy-2-isopentenylcarotenoid 3,4-desaturase (crtD, K20611).
5. Bisanhydrobacterioruberin => Monoanhydrobacterioruberin. Reaction R12712: Monoanhydrobacterioruberin <=> Bisanhydrobacterioruberin + H2O [EC 4.2.1.161]. Catalysed by bisanhydrobacterioruberin hydratase (cruF, K08977).
6. Monoanhydrobacterioruberin => Bacterioruberin. Reaction R12711: Bacterioruberin <=> Monoanhydrobacterioruberin + H2O [EC 4.2.1.161]. Catalysed by bisanhydrobacterioruberin hydratase (cruF, K08977).

[Reaction sequence 3]
1. Lycopene => 1-Hydroxy-1,2-dihydrolycopene. Reaction R07519: Lycopene + H2O <=> 1-Hydroxy-1,2-dihydrolycopene [EC 4.2.1.131]. Catalysed by carotenoid 1,2-hydratase (crtC, K09844).
2. 1-Hydroxy-1,2-dihydrolycopene => 3,4-Dehydrorhodopin. Reaction R07520: 1-Hydroxy-1,2-dihydrolycopene + Acceptor <=> 3,4-Dehydrorhodopin + Reduced acceptor [EC 1.3.99.27]. Catalysed by 1-hydroxycarotenoid 3,4-desaturase (crtD, K09845).
3. 3,4-Dehydrorhodopin => Anhydrorhodovibrin. Reaction R07521: 3,4-Dehydrorhodopin + S-Adenosyl-L-methionine <=> Anhydrorhodovibrin + S-Adenosyl-L-homocysteine [EC 2.1.1.210]. Catalysed by demethylspheroidene O-methyltransferase (crtF, K09846).
4. Anhydrorhodovibrin => Rhodovibrin. Reaction R07522: Anhydrorhodovibrin + H2O <=> Rhodovibrin [EC 4.2.1.131]. Catalysed by carotenoid 1,2-hydratase (crtC, K09844).
5. Reaction R07523: Rhodovibrin <=> Hydroxyspirilloxanthin [EC 1.3.99.27]. Catalysed by 1-hydroxycarotenoid 3,4-desaturase (crtD, K09845).
6. Hydroxyspirilloxanthin => Spirilloxanthin. Reaction R07524: Hydroxyspirilloxanthin + S-Adenosyl-L-methionine <=> Spirilloxanthin + S-Adenosyl-L-homocysteine [EC 2.1.1.210]. Catalysed by demethylspheroidene O-methyltransferase (crtF, K09846).

[Reaction sequence 4]
1. trans,trans-Farnesyl diphosphate => Presqualene diphosphate. Reaction R00702: 2 trans,trans-Farnesyl diphosphate <=> Diphosphate + Presqualene diphosphate [EC 2.5.1.103, 2.5.1.21, 2.5.1.96]. Catalysed by 4,4'-diapophytoene synthase (crtM, K10208).
2. Presqualene diphosphate => 4,4'-Diapophytoene. Reaction R09793: Presqualene diphosphate <=> 4,4'-Diapophytoene + Diphosphate [EC 2.5.1.96]. Catalysed by 4,4'-diapophytoene synthase (crtM, K10208).
3. 4,4'-Diapophytoene => 4,4'-Diaponeurosporene. Reaction R07653: 4,4'-Diapophytoene + 3 FAD <=> 4,4'-Diaponeurosporene + 3 FADH2 [EC 1.3.8.2]. Catalysed by 4,4'-diapophytoene desaturase (crtN, K10209).
4. 4,4'-Diaponeurosporene => 4,4'-Diaponeurosporen-4-al. Reaction R09727: 4,4'-Diaponeurosporene + 2 Reduced acceptor + 2 Oxygen <=> 4,4'-Diaponeurosporen-4-al + 2 Acceptor + 3 H2O [EC 1.14.99.44]. Catalysed by diapolycopene oxygenase (crtP, K10210).
5. 4,4'-Diaponeurosporen-4-al => 4,4'-Diaponeurosporenic acid. Reaction R09728: 4,4'-Diaponeurosporen-4-al + Reduced acceptor + Oxygen <=> 4,4'-Diaponeurosporenic acid + Acceptor + H2O [EC 1.2.99.-]. Catalysed by 4,4'-diapolycopenoate synthase / 4,4'-diaponeurosporenal dehydrogenase (crtNc, aldH, K25072); diapolycopene oxygenase (crtP, K10210).
6. Reaction R07655: 4,4'-Diaponeurosporenic acid <=> Glucosyl-4,4'-diaponeurosporenoate [EC 2.4.1.-]. Catalysed by 4,4'-diaponeurosporenoate glycosyltransferase (crtQ, K10211).
7. Reaction R07656: Glucosyl-4,4'-diaponeurosporenoate <=> Staphyloxanthin [EC 2.3.1.-]. Catalysed by glycosyl-4,4'-diaponeurosporenoate acyltransferase (crtO, K10212).

[Reaction sequence 5]
1. Reaction R05341: Lycopene <=> gamma-Carotene [EC 5.5.1.19]. Catalysed by lycopene beta-cyclase (lcyB, crtL1, K06443); lycopene cyclase CruA (cruA, K14605); lycopene cyclase CruP (cruP, K14606); 15-cis-phytoene synthase / lycopene beta-cyclase (AL2, K17841); lycopene beta-cyclase (crtY, K22502). Genes: Arabidopsis LYC.
2. gamma-Carotene => 1'-Hydroxy-gamma-carotene. Reaction R07516: gamma-Carotene + H2O <=> 1'-Hydroxy-gamma-carotene [EC 4.2.1.131]. Catalysed by carotenoid 1,2-hydratase (crtC, K09844).
3. Reaction R12752: 1'-Hydroxy-gamma-carotene <=> 1'-Hydroxy-1',2'-dihydro-beta,psi-caroten-4'-one. Catalysed by 1'-hydroxy-gamma-carotene C-4' ketolase (cruO, K25073).
4. 1'-Hydroxy-1',2'-dihydro-beta,psi-caroten-4'-one => Thiothece-474. Reaction R12753: 1'-Hydroxy-1',2'-dihydro-beta,psi-caroten-4'-one + S-Adenosyl-L-methionine <=> Thiothece-474 + S-Adenosyl-L-homocysteine [EC 2.1.1.210]. Catalysed by demethylspheroidene O-methyltransferase (crtF, K09846).
5. Thiothece-474 => Okenone. Reaction R07849: Thiothece-474 + 2 Acceptor <=> Okenone + 2 Reduced acceptor [EC 1.3.99.40]. Catalysed by carotenoid chi-ring synthase (crtU, K25074).

[Reaction sequence 6]
1. 9'-cis-Neoxanthin => Xanthoxin. Reaction R06952: 9'-cis-Neoxanthin + Oxygen <=> Xanthoxin + C25-Allenic-apo-aldehyde [EC 1.13.11.51]. Catalysed by 9-cis-epoxycarotenoid dioxygenase (NCED, K09840). Genes: Arabidopsis NCED5, NCED9, NCED3, NCED6, NCED2, NCED4.
2. New starting compound: 9-cis-Violaxanthin => Xanthoxin. Reaction R06953: 9-cis-Violaxanthin + Oxygen <=> Xanthoxin + C25-Epoxy-apo-aldehyde [EC 1.13.11.51]. Catalysed by 9-cis-epoxycarotenoid dioxygenase (NCED, K09840). Genes: Arabidopsis NCED5, NCED9, NCED3, NCED6, NCED2, NCED4.
3. Xanthoxin => Abscisic aldehyde. Reaction R06954: Xanthoxin + NAD+ <=> Abscisic aldehyde + NADH + H+ [EC 1.1.1.288]. Catalysed by xanthoxin dehydrogenase (ABA2, K09841). Genes: Arabidopsis ABA2.
4. Abscisic aldehyde => Abscisate. Reaction R06957: Abscisic aldehyde + H2O + Oxygen <=> Abscisate + Hydrogen peroxide [EC 1.2.3.14]. Catalysed by abscisic-aldehyde oxidase (AAO3, K09842). Genes: Arabidopsis AAO3.

[Reaction sequence 7]
1. Reaction R06963: Lycopene <=> delta-Carotene [EC 5.5.1.18]. Catalysed by lycopene epsilon-cyclase (lcyE, crtL2, K06444). Genes: Arabidopsis LUT2.
2. Reaction R06962: delta-Carotene <=> alpha-Carotene [EC 5.5.1.19]. Catalysed by lycopene beta-cyclase (lcyB, crtL1, K06443). Genes: Arabidopsis LYC.
3. alpha-Carotene => Zeinoxanthin. Reaction R07530: alpha-Carotene + 2 Reduced ferredoxin + H+ + Oxygen <=> Zeinoxanthin + 2 Oxidized ferredoxin + H2O [EC 1.14.15.24, 1.14.-.-]. Catalysed by beta-carotene 3-hydroxylase (crtZ, K15746); beta-ring hydroxylase (LUT5, CYP97A3, K15747). Genes: Arabidopsis BETA-OHASE_1, BETA-OHASE_2, CYP97A3.
4. Zeinoxanthin => Lutein. Reaction R07531: Zeinoxanthin + [Reduced NADPH---hemoprotein reductase] + Oxygen <=> Lutein + [Oxidized NADPH---hemoprotein reductase] + H2O [EC 1.14.14.158]. Catalysed by carotenoid epsilon hydroxylase (LUT1, CYP97C1, K09837). Genes: Arabidopsis LUT1.

[Reaction sequence 8]
1. beta-Carotene => Echinenone. Reaction R05345: beta-Carotene + 2 Reduced acceptor + 2 Oxygen <=> Echinenone + 2 Acceptor + 3 H2O [EC 1.14.99.63]. Catalysed by beta-carotene/zeaxanthin 4-ketolase (crtW, BKT, K09836); beta-carotene 4-ketolase/3-hydroxylase (CRTS, ASY, K23037).
2. Echinenone => Canthaxanthin. Reaction R07563: Echinenone + 2 Reduced acceptor + 2 Oxygen <=> Canthaxanthin + 2 Acceptor + 3 H2O [EC 1.14.99.63]. Catalysed by beta-carotene/zeaxanthin 4-ketolase (crtW, BKT, K09836); beta-carotene 4-ketolase/3-hydroxylase (CRTS, ASY, K23037).
3. Canthaxanthin => Phoenicoxanthin. Reaction R07568: Canthaxanthin + 2 Reduced ferredoxin + H+ + Oxygen <=> Phoenicoxanthin + 2 Oxidized ferredoxin + H2O [EC 1.14.15.24]. Catalysed by beta-carotene 3-hydroxylase (crtZ, K15746); beta-carotene 4-ketolase/3-hydroxylase (CRTS, ASY, K23037). Genes: Arabidopsis BETA-OHASE_1, BETA-OHASE_2.
4. Phoenicoxanthin => Astaxanthin. Reaction R07572: Phoenicoxanthin + 2 Reduced ferredoxin + H+ + Oxygen <=> Astaxanthin + 2 Oxidized ferredoxin + H2O [EC 1.14.15.24]. Catalysed by beta-carotene 3-hydroxylase (crtZ, K15746); beta-carotene 4-ketolase/3-hydroxylase (CRTS, ASY, K23037). Genes: Arabidopsis BETA-OHASE_1, BETA-OHASE_2.

[Reaction sequence 9]
1. Violaxanthin => Antheraxanthin. Reaction R07178: Violaxanthin + Ascorbate <=> Antheraxanthin + Dehydroascorbate + H2O [EC 1.23.5.1]. Catalysed by violaxanthin de-epoxidase (VDE, NPQ1, K09839). Genes: Arabidopsis NPQ1.
2. Antheraxanthin => Zeaxanthin. Reaction R07179: Antheraxanthin + Ascorbate <=> Zeaxanthin + Dehydroascorbate + H2O [EC 1.23.5.1]. Catalysed by violaxanthin de-epoxidase (VDE, NPQ1, K09839). Genes: Arabidopsis NPQ1.
3. Zeaxanthin => Antheraxanthin. Reaction R06946: Zeaxanthin + 2 Reduced ferredoxin + 2 H+ + Oxygen <=> Antheraxanthin + 2 Oxidized ferredoxin + H2O [EC 1.14.15.21]. Catalysed by zeaxanthin epoxidase (ZEP, ABA1, K09838). Genes: Arabidopsis ABA1.
4. Antheraxanthin => Violaxanthin. Reaction R06947: Antheraxanthin + 2 Reduced ferredoxin + 2 H+ + Oxygen <=> Violaxanthin + 2 Oxidized ferredoxin + H2O [EC 1.14.15.21]. Catalysed by zeaxanthin epoxidase (ZEP, ABA1, K09838). Genes: Arabidopsis ABA1.

[Reaction sequence 10]
1. Lycopene => gamma-Carotene. Reaction R05341 (lcyB, cruA, cruP, AL2, crtY), as in step 1 of reaction sequence 5.
2. Reaction R03824: gamma-Carotene <=> beta-Carotene [EC 5.5.1.19]. Catalysed by lycopene beta-cyclase (lcyB, crtL1, K06443); lycopene cyclase CruA (cruA, K14605); lycopene cyclase CruP (cruP, K14606); 15-cis-phytoene synthase / lycopene beta-cyclase (AL2, K17841); lycopene beta-cyclase (crtY, K22502). Genes: Arabidopsis LYC.
3. beta-Carotene => beta-Cryptoxanthin. Reaction R07558: beta-Carotene + 2 Reduced ferredoxin + H+ + Oxygen <=> beta-Cryptoxanthin + 2 Oxidized ferredoxin + H2O [EC 1.14.15.24, 1.14.13.-, 1.14.-.-]. Catalysed by beta-carotene hydroxylase (crtR, K02294); beta-carotene 3-hydroxylase (crtZ, K15746); beta-ring hydroxylase (LUT5, CYP97A3, K15747); beta-carotene 3-hydroxylase (CYP175A, K22492); beta-carotene 4-ketolase/3-hydroxylase (CRTS, ASY, K23037). Genes: Arabidopsis BETA-OHASE_1, BETA-OHASE_2, CYP97A3.
4. beta-Cryptoxanthin => Zeaxanthin. Reaction R07559: beta-Cryptoxanthin + 2 Reduced ferredoxin + H+ + Oxygen <=> Zeaxanthin + 2 Oxidized ferredoxin + H2O [EC 1.14.15.24, 1.14.13.-, 1.14.-.-]. Catalysed by beta-carotene hydroxylase (crtR, K02294); beta-carotene 3-hydroxylase (crtZ, K15746); beta-ring hydroxylase (LUT5, CYP97A3, K15747); beta-carotene 3-hydroxylase (CYP175A, K22492); beta-carotene 4-ketolase/3-hydroxylase (CRTS, ASY, K23037). Genes: Arabidopsis BETA-OHASE_1, BETA-OHASE_2, CYP97A3.

[Reaction sequence 11]
1. Lycopene => 3,4-Dehydrolycopene. Reaction R07518: Lycopene + Reduced acceptor + Oxygen <=> 3,4-Dehydrolycopene + Acceptor + H2O [EC 1.3.99.30]. Catalysed by phytoene desaturase (3,4-didehydrolycopene-forming) (AL1, K15745).
2. Reaction R10508: 3,4-Dehydrolycopene <=> Torulene [EC 5.5.1.19]. Catalysed by 15-cis-phytoene synthase / lycopene beta-cyclase (AL2, K17841).
3. Torulene => 4'-Apo-beta,psi-caroten-4'-al. Reaction R09782: Torulene + Oxygen <=> 4'-Apo-beta,psi-caroten-4'-al + 3-Methyl-2-butenal [EC 1.13.11.59]. Catalysed by torulene dioxygenase (carT, CAO-2, K17842).
4. 4'-Apo-beta,psi-caroten-4'-al => Neurosporaxanthin. Reaction R09783: 4'-Apo-beta,psi-caroten-4'-al + NAD+ + H2O <=> Neurosporaxanthin + NADH + H+ [EC 1.2.1.82]. Catalysed by beta-apo-4'-carotenal oxygenase (carD, K17819).

[Further reactions]
  Prephytoene diphosphate => 15-cis-Phytoene. Reaction R07270: Prephytoene diphosphate <=> all-trans-Phytoene + Diphosphate [EC 2.5.1.32]. Catalysed by 15-cis-phytoene synthase (crtB, K02291); 15-cis-phytoene synthase / lycopene beta-cyclase (AL2, K17841). Genes: Arabidopsis PSY.
  15-cis-Phytoene => all-trans-Phytofluene. Reaction R04786: all-trans-Phytoene + Acceptor <=> all-trans-Phytofluene + Reduced acceptor [EC 1.3.5.5]. Catalysed by 15-cis-phytoene desaturase (PDS, crtP, K02293). Genes: Arabidopsis PDS3.

This pathway is Carotenoid biosynthesis.
KEGG reference pathway map00906
Class: Metabolism > Metabolism of terpenoids and polyketides
